Pathway figure: This figure provides a detailed view of the cAMP pathway’s involvement in prognosis for lower-grade glioma (LGG), emphasizing how the WWOX/HIF1A ratio influences tumour cell growth and survival
Paper: Prognostic Significance of WWOX/HIF1A Ratio in Cancer Subtypes: Insights into Metabolism, ECM, and EMT. Izabela Baryła, et al. Biology (Basel). 2025 Sep;14(9). PMC12467568, F24
Candidate Homo sapiens genes, from OCR of the figure and alias matching: VIP, SST, NPY, OXT, TAM, MPG, CFTR, AMH, PPARA

Caption: This figure provides a detailed view of the cAMP pathway’s involvement in prognosis for lower-grade glioma (LGG), emphasizing how the WWOX/HIF1A ratio influences tumour cell growth and survival. Pathway activity is associated with patient outcomes: yellow indicates pathways linked to good prognosis, pink denotes those associated with poor prognosis, andgreen indicates genes with unchanged expression
